Organism: Homo sapiens
EC: 3.6.3.8

Function
This magnesium-dependent enzyme catalyzes the hydrolysis of ATP coupled with the translocation of calcium from the cytosol to the sarcoplasmic reticulum lumen. Isoform 2 is involved in the regulation of the contraction/relaxation cycle.

Transport
Calcium: Cytoplasm => sarcoplasmic reticulum (Active); transporter in sarcoplasmic reticulum
Adenosine triphosphate [Cardiomyocyte, Cytosol] + Water [Cardiomyocyte, Cytosol] + Calcium [Cardiomyocyte, Cytosol] => Adenosine diphosphate [Cardiomyocyte, Cytosol] + Phosphate [Cardiomyocyte, Cytosol] + Calcium [Cardiomyocyte, sarcoplasmic reticulum]; enzyme in Cardiomyocyte, sarcoplasmic reticulum

Enzyme or complex: Sarcoplasmic/endoplasmic reticulum calcium ATPase 2  (Sarcoplasmic/endoplasmic reticulum calcium ATPase 2, ATP2A2, UniProt P16615)